One subsystem of iCstr1115FB23 (BioModels MODEL2304270002), a genome-scale metabolic model of Corynebacterium striatum: 2 reactions and 2 genes.

- H2O + Palmitoyl-CoA (n-C16:0CoA) → Coenzyme A + H+ + Hexadecanoate (n-C16:0) in the default. Fatty-acid-CoA thioesterase (hexadecanoate) (EC 3.1.2.2, 3.1.2.22), encoded by I6I72_RS09560 or I6I72_RS13045.
- H2O + Stearoyl-CoA (n-C18:0CoA) → Coenzyme A + H+ + Octadecanoate (n-C18:0) in the default. Fatty-acid-CoA thioesterase (octadecanoate) (EC 3.1.2.2), encoded by I6I72_RS13045.

Genes: I6I72_RS09560, I6I72_RS13045

Subsystem: Biosynthesis of unsaturated fatty acids